MNXR150007: L-lysine:oxygen 6-oxidoreductase (deaminating)

Reaction: L-lysine (MNXM1364268) + O2 (MNXM735438) + H2O (WATER) = (S)-2-amino-6-oxohexanoate (MNXM1364547) + NH4(+) (MNXM729302) + H2O2 (MNXM732620)
Mass and charge balanced.
Compounds:
- L-lysine (MNXM1364268; chebi:32551), C6H15N2O2, charge 1, SMILES [NH3+]CCCC[C@H]([NH3+])C(=O)[O-]
- O2 (MNXM735438; chebi:15379), O2, charge 0, SMILES O=O
- H2O (WATER; mnx:WATER), H2O, charge 0, SMILES [H]O[H]
- (S)-2-amino-6-oxohexanoate (MNXM1364547; chebi:58321), C6H11NO3, charge 0, SMILES [NH3+][C@@H](CCCC=O)C(=O)[O-]
- NH4(+) (MNXM729302; chebi:28938), H4N, charge 1, SMILES [H][N+]([H])([H])[H]
- H2O2 (MNXM732620; chebi:16240), H2O2, charge 0, SMILES [H]OO[H]
EC numbers: 1.4.3.20 (L-lysine 6-oxidase)

The same reaction in each source database:
- KEGG R07598 (L-lysine:oxygen 6-oxidoreductase (deaminating)): L-Lysine + Oxygen + H2O <=> L-2-Aminoadipate 6-semialdehyde + Hydrogen peroxide + Ammonia
- MetaCyc 1.4.3.20-RXN: L-lysine + dioxygen + H2O => (S)-2-amino-6-oxohexanoate + hydrogen peroxide + ammonium
- Rhea 22548: L-lysine + O2 + H2O = (S)-2-amino-6-oxohexanoate + H2O2 + NH4(+)
- ModelSEED rxn07429 (L-lysine:oxygen 6-oxidoreductase (deaminating); L-lysine 6-oxidase; L-lysine-epsilon-oxidase; Lod; LodA; R07598; marinocine): H2O + O2 + L-Lysine = NH3 + H2O2 + 2-Aminoadipate 6-semialdehyde
- ModelSEED rxn39825 (L-lysine:oxygen 6-oxidoreductase (deaminating)): H2O + O2 + L-Lysine = NH3 + H2O2 + Allysine
- ModelSEED rxn41282: H2O + O2 + L-Lysine = H2O2 + Allysine + NH4+
- VMH LYSOR: O2 + Water + L-lysine => Hydrogen peroxide + Ammonium + L-allysine
